Curated chemical-gene interactions, Comparative Toxicogenomics Database (part 2 of 7)
Organism: Mus musculus

- [the compound co-treated with sodium arsenite co-treated with monomethylarsonic acid co-treated with Cacodylic Acid] results in increased expression of AACS mRNA (PMID 34876320)
- [the compound co-treated with sodium arsenite co-treated with monomethylarsonic acid co-treated with Cacodylic Acid] results in increased expression of AARD mRNA (PMID 34876320)
- [the compound co-treated with sodium arsenite co-treated with monomethylarsonic acid co-treated with Cacodylic Acid] results in increased expression of AB124611 mRNA (PMID 34876320)
- [the compound co-treated with sodium arsenite co-treated with monomethylarsonic acid co-treated with Cacodylic Acid] results in increased expression of ABCG3 mRNA (PMID 34876320)
- [the compound co-treated with sodium arsenite co-treated with monomethylarsonic acid co-treated with Cacodylic Acid] results in increased expression of ACAP1 mRNA (PMID 34876320)
- [the compound co-treated with sodium arsenite co-treated with monomethylarsonic acid co-treated with Cacodylic Acid] results in increased expression of ACOT1 mRNA (PMID 34876320)
- [the compound co-treated with sodium arsenite co-treated with monomethylarsonic acid co-treated with Cacodylic Acid] results in increased expression of ACOT12 mRNA (PMID 34876320)
- [the compound co-treated with sodium arsenite co-treated with monomethylarsonic acid co-treated with Cacodylic Acid] results in increased expression of ACOX2 mRNA (PMID 34876320)
- [the compound co-treated with sodium arsenite co-treated with monomethylarsonic acid co-treated with Cacodylic Acid] results in decreased expression of ACRBP mRNA (PMID 34876320)
- [the compound co-treated with sodium arsenite co-treated with monomethylarsonic acid co-treated with Cacodylic Acid] results in decreased expression of ADAMTS4 mRNA (PMID 34876320)
- [the compound co-treated with sodium arsenite co-treated with monomethylarsonic acid co-treated with Cacodylic Acid] results in increased expression of ADAMTS6 mRNA (PMID 34876320)
- [the compound co-treated with sodium arsenite co-treated with monomethylarsonic acid co-treated with Cacodylic Acid] results in increased expression of ADGRG1 mRNA (PMID 34876320)
- [the compound co-treated with sodium arsenite co-treated with monomethylarsonic acid co-treated with Cacodylic Acid] results in decreased expression of ADM mRNA (PMID 34876320)
- [the compound co-treated with sodium arsenite co-treated with monomethylarsonic acid co-treated with Cacodylic Acid] results in decreased expression of ADRA2B mRNA (PMID 34876320)
- [the compound co-treated with sodium arsenite co-treated with monomethylarsonic acid co-treated with Cacodylic Acid] results in increased expression of ADRB1 mRNA (PMID 34876320)
- [the compound co-treated with sodium arsenite co-treated with monomethylarsonic acid co-treated with Cacodylic Acid] results in decreased expression of ADRB2 mRNA (PMID 34876320)
- [the compound co-treated with sodium arsenite co-treated with monomethylarsonic acid co-treated with Cacodylic Acid] results in increased expression of AFF3 mRNA (PMID 34876320)
- Chlorogenic Acid affects the reaction [the compound affects the expression of AFP protein] (PMID 37797956)
- epigallocatechin gallate affects the reaction [the compound affects the expression of AFP protein] (PMID 37797956)
- Quercetin affects the reaction [the compound affects the expression of AFP protein] (PMID 37797956)
- Resveratrol affects the reaction [the compound affects the expression of AFP protein] (PMID 37797956)
- tannic acid affects the reaction [the compound affects the expression of AFP protein] (PMID 37797956)
- [the compound co-treated with sodium arsenite co-treated with monomethylarsonic acid co-treated with Cacodylic Acid] results in decreased expression of AGR3 mRNA (PMID 34876320)
- [the compound co-treated with sodium arsenite co-treated with monomethylarsonic acid co-treated with Cacodylic Acid] results in decreased expression of AHDC1 mRNA (PMID 34876320)
- [the compound co-treated with sodium arsenite co-treated with monomethylarsonic acid co-treated with Cacodylic Acid] results in decreased expression of AK4 mRNA (PMID 34876320)
- [the compound co-treated with sodium arsenite co-treated with monomethylarsonic acid co-treated with Cacodylic Acid] results in increased expression of AKP3 mRNA (PMID 34876320)
- [the compound co-treated with sodium arsenite co-treated with monomethylarsonic acid co-treated with Cacodylic Acid] results in increased expression of AKR7A5 mRNA (PMID 34876320)
- [the compound co-treated with sodium arsenite co-treated with monomethylarsonic acid co-treated with Cacodylic Acid] results in increased expression of ALDOC mRNA (PMID 34876320)
- [the compound co-treated with sodium arsenite co-treated with monomethylarsonic acid co-treated with Cacodylic Acid] results in decreased expression of ALPK1 mRNA (PMID 34876320)
- [the compound co-treated with sodium arsenite co-treated with monomethylarsonic acid co-treated with Cacodylic Acid] results in increased expression of ANGPTL7 mRNA (PMID 34876320)
- [the compound co-treated with sodium arsenite co-treated with monomethylarsonic acid co-treated with Cacodylic Acid] results in increased expression of ANKRD1 mRNA (PMID 34876320)
- [the compound co-treated with sodium arsenite co-treated with monomethylarsonic acid co-treated with Cacodylic Acid] results in increased expression of ANKRD40CL mRNA (PMID 34876320)
- [the compound co-treated with sodium arsenite co-treated with monomethylarsonic acid co-treated with Cacodylic Acid] results in increased expression of ANXA8 mRNA (PMID 34876320)
- [the compound co-treated with sodium arsenite co-treated with monomethylarsonic acid co-treated with Cacodylic Acid] results in decreased expression of APOL7A mRNA (PMID 34876320)
- [the compound co-treated with sodium arsenite co-treated with monomethylarsonic acid co-treated with Cacodylic Acid] results in decreased expression of APOL9A mRNA (PMID 34876320)
- [the compound co-treated with sodium arsenite co-treated with monomethylarsonic acid co-treated with Cacodylic Acid] results in decreased expression of AREG mRNA (PMID 34876320)
- [the compound co-treated with sodium arsenite co-treated with monomethylarsonic acid co-treated with Cacodylic Acid] results in increased expression of ARHGAP15 mRNA (PMID 34876320)
- [the compound co-treated with sodium arsenite co-treated with monomethylarsonic acid co-treated with Cacodylic Acid] results in increased expression of ARHGAP25 mRNA (PMID 34876320)
- [the compound co-treated with sodium arsenite co-treated with monomethylarsonic acid co-treated with Cacodylic Acid] results in increased expression of ARHGAP30 mRNA (PMID 34876320)
- [the compound co-treated with sodium arsenite co-treated with monomethylarsonic acid co-treated with Cacodylic Acid] results in increased expression of ARHGAP45 mRNA (PMID 34876320)
- [the compound co-treated with sodium arsenite co-treated with monomethylarsonic acid co-treated with Cacodylic Acid] results in increased expression of ARHGAP8 mRNA (PMID 34876320)
- [the compound co-treated with sodium arsenite co-treated with monomethylarsonic acid co-treated with Cacodylic Acid] results in increased expression of ARHGDIB mRNA (PMID 34876320)
- [the compound co-treated with sodium arsenite co-treated with monomethylarsonic acid co-treated with Cacodylic Acid] results in decreased expression of ARHGEF38 mRNA (PMID 34876320)
- [the compound co-treated with sodium arsenite co-treated with monomethylarsonic acid co-treated with Cacodylic Acid] results in increased expression of ARL5C mRNA (PMID 34876320)
- [the compound co-treated with sodium arsenite co-treated with monomethylarsonic acid co-treated with Cacodylic Acid] results in decreased expression of ARL9 mRNA (PMID 34876320)
- [the compound co-treated with sodium arsenite co-treated with monomethylarsonic acid co-treated with Cacodylic Acid] results in increased expression of ASB14 mRNA (PMID 34876320)
- [the compound co-treated with sodium arsenite co-treated with monomethylarsonic acid co-treated with Cacodylic Acid] results in increased expression of ASB4 mRNA (PMID 34876320)
- [the compound co-treated with sodium arsenite co-treated with monomethylarsonic acid co-treated with Cacodylic Acid] results in increased expression of ASPRV1 mRNA (PMID 34876320)
- [the compound co-treated with sodium arsenite co-treated with monomethylarsonic acid co-treated with Cacodylic Acid] results in increased expression of ATCAYOS mRNA (PMID 34876320)
- [the compound co-treated with sodium arsenite co-treated with monomethylarsonic acid co-treated with Cacodylic Acid] results in decreased expression of ATF3 mRNA (PMID 34876320)
- [the compound co-treated with sodium arsenite co-treated with monomethylarsonic acid co-treated with Cacodylic Acid] results in increased expression of ATF7IP2 mRNA (PMID 34876320)
- [the compound co-treated with sodium arsenite co-treated with monomethylarsonic acid co-treated with Cacodylic Acid] results in increased expression of ATP10D mRNA (PMID 34876320)
- [the compound co-treated with sodium arsenite co-treated with monomethylarsonic acid co-treated with Cacodylic Acid] results in increased expression of ATP7B mRNA (PMID 34876320)
- [the compound co-treated with sodium arsenite co-treated with monomethylarsonic acid co-treated with Cacodylic Acid] results in decreased expression of B3GALT5 mRNA (PMID 34876320)
- [the compound co-treated with sodium arsenite co-treated with monomethylarsonic acid co-treated with Cacodylic Acid] results in increased expression of B3GNT5 mRNA (PMID 34876320)
- [the compound co-treated with sodium arsenite co-treated with monomethylarsonic acid co-treated with Cacodylic Acid] results in increased expression of BANK1 mRNA (PMID 34876320)
- [the compound co-treated with sodium arsenite co-treated with monomethylarsonic acid co-treated with Cacodylic Acid] results in decreased expression of BANP mRNA (PMID 34876320)
- [the compound co-treated with sodium arsenite co-treated with monomethylarsonic acid co-treated with Cacodylic Acid] results in decreased expression of BCORL1 mRNA (PMID 34876320)
- Fluoxetine affects the reaction [the compound affects the expression of BDNF protein] (PMID 24952232)
- [the compound co-treated with sodium arsenite co-treated with monomethylarsonic acid co-treated with Cacodylic Acid] results in decreased expression of BFAR mRNA (PMID 34876320)
- [the compound co-treated with sodium arsenite co-treated with monomethylarsonic acid co-treated with Cacodylic Acid] results in increased expression of BHLHE41 mRNA (PMID 34876320)
- [the compound co-treated with sodium arsenite co-treated with monomethylarsonic acid co-treated with Cacodylic Acid] results in increased expression of BLK mRNA (PMID 34876320)
- [the compound co-treated with sodium arsenite co-treated with monomethylarsonic acid co-treated with Cacodylic Acid] results in decreased expression of BMAL1 mRNA (PMID 34876320)
- [the compound co-treated with sodium arsenite co-treated with monomethylarsonic acid co-treated with Cacodylic Acid] results in increased expression of BRI3BP mRNA (PMID 34876320)
- [the compound co-treated with sodium arsenite co-treated with monomethylarsonic acid co-treated with Cacodylic Acid] results in increased expression of BTK mRNA (PMID 34876320)
- [the compound co-treated with sodium arsenite co-treated with monomethylarsonic acid co-treated with Cacodylic Acid] results in increased expression of BTLA mRNA (PMID 34876320)
- [the compound co-treated with sodium arsenite co-treated with monomethylarsonic acid co-treated with Cacodylic Acid] results in increased expression of C1QTNF3 mRNA (PMID 34876320)
- [the compound co-treated with sodium arsenite co-treated with monomethylarsonic acid co-treated with Cacodylic Acid] results in decreased expression of C4BP mRNA (PMID 34876320)
- [the compound co-treated with sodium arsenite co-treated with monomethylarsonic acid co-treated with Cacodylic Acid] results in increased expression of CACNA1I mRNA (PMID 34876320)
- [the compound co-treated with sodium arsenite co-treated with monomethylarsonic acid co-treated with Cacodylic Acid] results in increased expression of CAMK1G mRNA (PMID 34876320)
- [the compound co-treated with sodium arsenite co-treated with monomethylarsonic acid co-treated with Cacodylic Acid] results in increased expression of CAPN3 mRNA (PMID 34876320)
- [the compound co-treated with sodium arsenite co-treated with monomethylarsonic acid co-treated with Cacodylic Acid] results in increased expression of CARD11 mRNA (PMID 34876320)
- [the compound co-treated with sodium arsenite co-treated with monomethylarsonic acid co-treated with Cacodylic Acid] results in increased expression of CARMIL2 mRNA (PMID 34876320)
- epigallocatechin gallate inhibits the reaction [the compound results in decreased activity of CAT protein] (PMID 29040955)
- Metformin inhibits the reaction [[the compound results in increased abundance of Arsenic] which results in decreased expression of CAT protein] (PMID 37759824)
- Resveratrol inhibits the reaction [[the compound results in increased abundance of Arsenic] which results in decreased expression of CAT protein] (PMID 37759824)
- [the compound results in increased abundance of Arsenic] which results in decreased expression of CAT protein (PMID 37759824)
- [the compound co-treated with sodium arsenite co-treated with monomethylarsonic acid co-treated with Cacodylic Acid] results in decreased expression of CATSPER4 mRNA (PMID 34876320)
- [the compound co-treated with sodium arsenite co-treated with monomethylarsonic acid co-treated with Cacodylic Acid] results in increased expression of CCDC122 mRNA (PMID 34876320)
- [the compound co-treated with sodium arsenite co-treated with monomethylarsonic acid co-treated with Cacodylic Acid] results in increased expression of CCDC162 mRNA (PMID 34876320)
- [the compound co-treated with sodium arsenite co-treated with monomethylarsonic acid co-treated with Cacodylic Acid] results in decreased expression of CCDC71L mRNA (PMID 34876320)
- [the compound co-treated with sodium arsenite co-treated with monomethylarsonic acid co-treated with Cacodylic Acid] results in increased expression of CCDC78 mRNA (PMID 34876320)
- [the compound co-treated with sodium arsenite co-treated with monomethylarsonic acid co-treated with Cacodylic Acid] results in increased expression of CCDC87 mRNA (PMID 34876320)
- [the compound co-treated with sodium arsenite co-treated with monomethylarsonic acid co-treated with Cacodylic Acid] results in increased expression of CCDC92B mRNA (PMID 34876320)
- [the compound co-treated with sodium arsenite co-treated with monomethylarsonic acid co-treated with Cacodylic Acid] results in increased expression of CCL22 mRNA (PMID 34876320)
- [the compound co-treated with sodium arsenite co-treated with monomethylarsonic acid co-treated with Cacodylic Acid] results in decreased expression of CCN1 mRNA (PMID 34876320)
- [the compound co-treated with sodium arsenite co-treated with monomethylarsonic acid co-treated with Cacodylic Acid] results in increased expression of CCR6 mRNA (PMID 34876320)
- [the compound co-treated with sodium arsenite co-treated with monomethylarsonic acid co-treated with Cacodylic Acid] results in increased expression of CCR7 mRNA (PMID 34876320)
- [the compound co-treated with sodium arsenite co-treated with monomethylarsonic acid co-treated with Cacodylic Acid] results in increased expression of CD180 mRNA (PMID 34876320)
- [the compound co-treated with sodium arsenite co-treated with monomethylarsonic acid co-treated with Cacodylic Acid] results in increased expression of CD2 mRNA (PMID 34876320)
- [the compound co-treated with sodium arsenite co-treated with monomethylarsonic acid co-treated with Cacodylic Acid] results in increased expression of CD22 mRNA (PMID 34876320)
- [the compound co-treated with sodium arsenite co-treated with monomethylarsonic acid co-treated with Cacodylic Acid] results in increased expression of CD28 mRNA (PMID 34876320)
- [the compound co-treated with sodium arsenite co-treated with monomethylarsonic acid co-treated with Cacodylic Acid] results in increased expression of CD37 mRNA (PMID 34876320)
- [the compound co-treated with sodium arsenite co-treated with monomethylarsonic acid co-treated with Cacodylic Acid] results in increased expression of CD40 mRNA (PMID 34876320)
- [the compound co-treated with sodium arsenite co-treated with monomethylarsonic acid co-treated with Cacodylic Acid] results in increased expression of CD46 mRNA (PMID 34876320)
- [the compound co-treated with sodium arsenite co-treated with monomethylarsonic acid co-treated with Cacodylic Acid] results in increased expression of CD5 mRNA (PMID 34876320)
- [the compound co-treated with sodium arsenite co-treated with monomethylarsonic acid co-treated with Cacodylic Acid] results in increased expression of CD52 mRNA (PMID 34876320)
- [the compound co-treated with sodium arsenite co-treated with monomethylarsonic acid co-treated with Cacodylic Acid] results in increased expression of CD53 mRNA (PMID 34876320)
- [the compound co-treated with sodium arsenite co-treated with monomethylarsonic acid co-treated with Cacodylic Acid] results in increased expression of CD55OS mRNA (PMID 34876320)
- [the compound co-treated with sodium arsenite co-treated with monomethylarsonic acid co-treated with Cacodylic Acid] results in increased expression of CD6 mRNA (PMID 34876320)
- [the compound co-treated with sodium arsenite co-treated with monomethylarsonic acid co-treated with Cacodylic Acid] results in increased expression of CD69 mRNA (PMID 34876320)
- [the compound co-treated with sodium arsenite co-treated with monomethylarsonic acid co-treated with Cacodylic Acid] results in increased expression of CD79A mRNA (PMID 34876320)
- [the compound co-treated with sodium arsenite co-treated with monomethylarsonic acid co-treated with Cacodylic Acid] results in increased expression of CD79B mRNA (PMID 34876320)
- [the compound co-treated with sodium arsenite co-treated with monomethylarsonic acid co-treated with Cacodylic Acid] results in increased expression of CD83 mRNA (PMID 34876320)
- [the compound co-treated with sodium arsenite co-treated with monomethylarsonic acid co-treated with Cacodylic Acid] results in increased expression of CD84 mRNA (PMID 34876320)
- [the compound co-treated with sodium arsenite co-treated with monomethylarsonic acid co-treated with Cacodylic Acid] results in increased expression of CD86 mRNA (PMID 34876320)
- [the compound co-treated with sodium arsenite co-treated with monomethylarsonic acid co-treated with Cacodylic Acid] results in decreased expression of CDC42EP2 mRNA (PMID 34876320)
- [the compound co-treated with sodium arsenite co-treated with monomethylarsonic acid co-treated with Cacodylic Acid] results in decreased expression of CDK3 mRNA (PMID 34876320)
- [the compound co-treated with sodium arsenite co-treated with monomethylarsonic acid co-treated with Cacodylic Acid] results in increased expression of CDKL1 mRNA (PMID 34876320)
- Chlorogenic Acid affects the reaction [the compound affects the expression of CEACAM20 protein] (PMID 37797956)
- epigallocatechin gallate affects the reaction [the compound affects the expression of CEACAM20 protein] (PMID 37797956)
- Quercetin affects the reaction [the compound affects the expression of CEACAM20 protein] (PMID 37797956)
- Resveratrol affects the reaction [the compound affects the expression of CEACAM20 protein] (PMID 37797956)
- tannic acid affects the reaction [the compound affects the expression of CEACAM20 protein] (PMID 37797956)
- [the compound co-treated with sodium arsenite co-treated with monomethylarsonic acid co-treated with Cacodylic Acid] results in increased expression of CECR2 mRNA (PMID 34876320)
- [the compound co-treated with sodium arsenite co-treated with monomethylarsonic acid co-treated with Cacodylic Acid] results in increased expression of CES2F mRNA (PMID 34876320)
- [the compound co-treated with sodium arsenite co-treated with monomethylarsonic acid co-treated with Cacodylic Acid] results in increased expression of CES2G mRNA (PMID 34876320)
- [the compound co-treated with sodium arsenite co-treated with monomethylarsonic acid co-treated with Cacodylic Acid] results in increased expression of CFAP47 mRNA (PMID 34876320)
- [the compound co-treated with sodium arsenite co-treated with monomethylarsonic acid co-treated with Cacodylic Acid] results in decreased expression of CHAD mRNA (PMID 34876320)
- [the compound co-treated with sodium arsenite co-treated with monomethylarsonic acid co-treated with Cacodylic Acid] results in decreased expression of CHORDC1 mRNA (PMID 34876320)
- [the compound co-treated with sodium arsenite co-treated with monomethylarsonic acid co-treated with Cacodylic Acid] results in decreased expression of CHRNA9 mRNA (PMID 34876320)
- [the compound co-treated with sodium arsenite co-treated with monomethylarsonic acid co-treated with Cacodylic Acid] results in increased expression of CHST3 mRNA (PMID 34876320)
- [the compound co-treated with sodium arsenite co-treated with monomethylarsonic acid co-treated with Cacodylic Acid] results in increased expression of CIART mRNA (PMID 34876320)
- [the compound co-treated with sodium arsenite co-treated with monomethylarsonic acid co-treated with Cacodylic Acid] results in increased expression of CIITA mRNA (PMID 34876320)
- [the compound co-treated with sodium arsenite co-treated with monomethylarsonic acid co-treated with Cacodylic Acid] results in increased expression of CILP mRNA (PMID 34876320)
- [the compound co-treated with sodium arsenite co-treated with monomethylarsonic acid co-treated with Cacodylic Acid] results in increased expression of CIRBP mRNA (PMID 34876320)
- [the compound co-treated with sodium arsenite co-treated with monomethylarsonic acid co-treated with Cacodylic Acid] results in decreased expression of CLCA3A2 mRNA (PMID 34876320)
- [the compound co-treated with sodium arsenite co-treated with monomethylarsonic acid co-treated with Cacodylic Acid] results in increased expression of CLCA4B mRNA (PMID 34876320)
- [the compound co-treated with sodium arsenite co-treated with monomethylarsonic acid co-treated with Cacodylic Acid] results in increased expression of CLCF1 mRNA (PMID 34876320)
- [the compound co-treated with sodium arsenite co-treated with monomethylarsonic acid co-treated with Cacodylic Acid] results in decreased expression of CLEC2E mRNA (PMID 34876320)
- [the compound co-treated with sodium arsenite co-treated with monomethylarsonic acid co-treated with Cacodylic Acid] results in increased expression of CLEC2I mRNA (PMID 34876320)
- [the compound co-treated with sodium arsenite co-treated with monomethylarsonic acid co-treated with Cacodylic Acid] results in increased expression of CLEC7A mRNA (PMID 34876320)
- [the compound co-treated with sodium arsenite co-treated with monomethylarsonic acid co-treated with Cacodylic Acid] results in increased expression of CLU mRNA (PMID 34876320)
- [the compound co-treated with sodium arsenite co-treated with monomethylarsonic acid co-treated with Cacodylic Acid] results in increased expression of CNR2 mRNA (PMID 34876320)
- [the compound co-treated with sodium arsenite co-treated with monomethylarsonic acid co-treated with Cacodylic Acid] results in increased expression of COCH mRNA (PMID 34876320)
- [the compound co-treated with sodium arsenite co-treated with monomethylarsonic acid co-treated with Cacodylic Acid] results in decreased expression of COL11A2 mRNA (PMID 34876320)
- [the compound co-treated with sodium arsenite co-treated with monomethylarsonic acid co-treated with Cacodylic Acid] results in decreased expression of COL7A1 mRNA (PMID 34876320)
- [the compound co-treated with sodium arsenite co-treated with monomethylarsonic acid co-treated with Cacodylic Acid] results in increased expression of COLQ mRNA (PMID 34876320)
- [the compound co-treated with sodium arsenite co-treated with monomethylarsonic acid co-treated with Cacodylic Acid] results in increased expression of CORO1A mRNA (PMID 34876320)
- [the compound co-treated with sodium arsenite co-treated with monomethylarsonic acid co-treated with Cacodylic Acid] results in increased expression of COTL1 mRNA (PMID 34876320)
- [the compound co-treated with sodium arsenite co-treated with monomethylarsonic acid co-treated with Cacodylic Acid] results in decreased expression of CPSF4L mRNA (PMID 34876320)
- Metformin inhibits the reaction [[the compound results in increased abundance of Arsenic] which results in increased expression of CPT2 mRNA] (PMID 37759824)
- Resveratrol inhibits the reaction [[the compound results in increased abundance of Arsenic] which results in increased expression of CPT2 mRNA] (PMID 37759824)
- [the compound results in increased abundance of Arsenic] which results in increased expression of CPT2 mRNA (PMID 37759824)
- [the compound co-treated with sodium arsenite co-treated with monomethylarsonic acid co-treated with Cacodylic Acid] results in increased expression of CPXM1 mRNA (PMID 34876320)
- [the compound co-treated with sodium arsenite co-treated with monomethylarsonic acid co-treated with Cacodylic Acid] results in increased expression of CR2 mRNA (PMID 34876320)
- Fluoxetine affects the reaction [the compound affects the expression of CREB1 protein] (PMID 24952232)
- Metformin inhibits the reaction [[the compound results in increased abundance of Arsenic] which results in increased expression of CROT mRNA] (PMID 37759824)
- Resveratrol inhibits the reaction [[the compound results in increased abundance of Arsenic] which results in increased expression of CROT mRNA] (PMID 37759824)

Compound: sodium arsenate (MeSH C009277)
